Organism: Shewanella pealeana (strain ATCC 700345 / ANG-SQ1)

Member: Phosphate acyltransferase, gene plsX (Spea_2497), UniProt A8H5I0, EC 2.3.1.274
  a fatty acyl-[ACP] + phosphate = an acyl phosphate + holo-[ACP] [RHEA:42292]
  Location: Cytoplasm
  Evidence for the pathway: by sequence model

Pathway: phospholipid metabolism (lipid metabolism) in Shewanella pealeana (strain ATCC 700345 / ANG-SQ1).
